Organism: Salmonella enterica subsp. enterica serovar Paratyphi A str. ATCC 9150
EC: 3.2.2.9
Specific function: Catalyzes the irreversible cleavage of the glycosidic bond in both 5'-methylthioadenosine (MTA) and S-adenosylhomocysteine (SAH/AdoHcy) to adenine and the corresponding thioribose, 5'-methylthioribose and S-ribosylhomocysteine, respectively. Also cleaves 5'-deoxyadenosine, a toxic by-product of radical S-adenosylmethionine (SAM) enzymes, into 5-deoxyribose and adenine. Thus, is required for in vivo function of the radical SAM enzymes biotin synthase and lipoic acid synthase, that are inhibited by 5'-deoxyadenosine accumulation.
Domains: PNP_UDP_1 (PF01048)

## Pathways
Biosynthesis of amino acids (map01230); Cysteine and methionine metabolism (map00270); L-methionine biosynthesis via salvage pathway

## Associated metabolites
5-Deoxy-D-ribose

## Gene Ontology
Biological process: purine deoxyribonucleoside catabolic process; L-methionine salvage from S-adenosylmethionine; L-methionine salvage from methylthioadenosine
Molecular function: adenosylhomocysteine nucleosidase activity; methylthioadenosine nucleosidase activity

## References
PMID 15531882

Protein: 5'-methylthioadenosine/S-adenosylhomocysteine nucleosidase (gene MTNN, UniProt Q5PD46, HMDBP12337); also called MTA/SAH nucleosidase, MTAN, 5'-deoxyadenosine nucleosidase, 5'-methylthioadenosine nucleosidase, S-adenosylhomocysteine nucleosidase, DOA nucleosidase, dAdo nucleosidase, MTA nucleosidase, AdoHcy nucleosidase, SAH nucleosidase, SRH nucleosidase